Automatic matches of the figure's words to Homo sapiens gene names (unchecked): MAGEA6, HMGCR, MED8, MED25, MED1, CDK9, TAF2, SUB1
Automatic matches of the figure's words to Mus musculus gene names (unchecked): Magea6, Hmgcr, Med8, Med25, Med1, Cdk9, Taf2, Sub1

Caption: MSMO1 pathway prediction diagram produced using STRING. MAGEA6 may affect cellular transcription by regulating MSMO1 to affect RNA polymerase II activity. MSMO1, methylsterol monooxygenase 1; MAGEA6, melanoma antigen gene family A; HMGCS1, HMG-CoA synthase 1; HMGCR, 3-hydroxy-3-methylglutaryl-coenzyme A reductase; FDFT1, farnesyl-diphosphate farnesyltransferase 1; MED, mediator of RNA polymerase II transcription; TAF2, transcription initiation factor TFIID subunit 2; CDK9, cyclin-dependent kinase 9; SUB1, activated RNA polymerase II transcriptional coactivator p15.
Paper: MAGEA6 positively regulates MSMO1 and promotes the migration and invasion of oesophageal cancer cells. Manyu Liu, et al. Exp Ther Med. 2022 Mar;23(3):204. PMC8796618, F12
Pathway figure: MAGEA6 positively regulates MSMO1 and promotes the migration and invasion of oesophageal cancer cells
